# PIK3CA, phosphatidylinositol-4,5-bisphosphate 3-kinase, catalytic subunit alpha (Macaca mulatta)

Lipid-related gene in the LIPID MAPS Proteome Database (LMP014563). Gene ID 709959. UniProt H9FVU5.

Alternate names: phosphatidylinositol-4,5-bisphosphate 3-kinase catalytic subunit alpha isoform; phosphoinositide-3-kinase, catalytic, alpha polypeptide;
Map Location: chromosome:2
Similarity: Contains PI3K/PI4K domain.
Similarity: Contains PIK helical domain.
KEGG pathways: Acute myeloid leukemia; Adrenergic signaling in cardiomyocytes; Aldosterone-regulated sodium reabsorption; Amoebiasis; AMPK signaling pathway; Apoptosis; Bacterial invasion of epithelial cells; B cell receptor signaling pathway; cAMP signaling pathway; Carbohydrate digestion and absorption; cGMP-PKG signaling pathway; Chagas disease (American trypanosomiasis); Chemokine signaling pathway; Cholinergic synapse; Chronic myeloid leukemia; Colorectal cancer; Endometrial cancer; Epstein-Barr virus infection; ErbB signaling pathway; Estrogen signaling pathway; Fc epsilon RI signaling pathway; Fc gamma R-mediated phagocytosis; Focal adhesion; FoxO signaling pathway; Glioma; Hepatitis B; Hepatitis C; HIF-1 signaling pathway; HTLV-I infection; Inflammatory mediator regulation of TRP channels; Influenza A; Inositol phosphate metabolism; Insulin signaling pathway; Jak-STAT signaling pathway; Leukocyte transendothelial migration; Measles; Melanoma; mTOR signaling pathway; Natural killer cell mediated cytotoxicity; Neurotrophin signaling pathway; Non-alcoholic fatty liver disease (NAFLD); Non-small cell lung cancer; Osteoclast differentiation; Oxytocin signaling pathway; Pancreatic cancer; Pathways in cancer; Phosphatidylinositol signaling system; PI3K-Akt signaling pathway; Platelet activation; Progesterone-mediated oocyte maturation; Prolactin signaling pathway; Prostate cancer; Proteoglycans in cancer; Rap1 signaling pathway; Ras signaling pathway; Regulation of actin cytoskeleton; Renal cell carcinoma; Signaling pathways regulating pluripotency of stem cells; Small cell lung cancer; T cell receptor signaling pathway; Thyroid hormone signaling pathway; TNF signaling pathway; Toll-like receptor signaling pathway; Toxoplasmosis; Type II diabetes mellitus; VEGF signaling pathway; Viral carcinogenesis
GO function: 1-phosphatidylinositol-3-kinase activity (IEA); ATP binding (IEA); protein kinase activator activity (IEA)
GO process: glucose metabolic process (IEA); hypomethylation of CpG island (IEA); negative regulation of anoikis (IEA); negative regulation of fibroblast apoptotic process (IEA); negative regulation of neuron apoptotic process (IEA); phosphatidylinositol-mediated signaling (IEA); positive regulation of peptidyl-serine phosphorylation (IEA); protein kinase B signaling (IEA); protein phosphorylation (IEA); regulation of genetic imprinting (IEA); regulation of multicellular organism growth (IEA)
GO component: lamellipodium (IEA); phosphatidylinositol 3-kinase complex, class IA (IEA)
Domains: Armadillo-type fold; C2 domain; Phosphatidylinositol 3-/4-kinase, catalytic domain; Phosphatidylinositol 3-kinase Ras-binding (PI3K RBD) domain; Phosphatidylinositol 3-kinase adaptor-binding (PI3K ABD) domain; Phosphatidylinositol 3-kinase, C2 domain; Phosphatidylinositol 3/4-kinase, conserved site; Phosphatidylinositol Kinase; Phosphoinositide 3-kinase, accessory (PIK) domain; Protein kinase-like domain; Ubiquitin-related domain